EC 1.1.1.71: alcohol dehydrogenase [NAD(P)+] (BRENDA) (part 1 of 4)
Reaction: a primary alcohol + NAD(P)+ = an aldehyde + NAD(P)H + H+
Class: Oxidoreductases > Acting on the CH-OH group of donors > With NAD+ or NADP+ as acceptor
Synonyms: ADH, ADH12, ADH2, Adh319, AdhA, AdhE, alcohol dehydrogenase, aldehyde reductase (NADPH/NADH), DHRS3, HvADH2, HVO_B0071, NAD(P)+-dependent alcohol dehydrogenase, NAD(P)H-dependent ADH, NAD(P)H-dependent aldehyde reductase, NADPH-dependent ADHA, NADPH-dependent alcohol dehydrogenase, PH0743, PhADH, RADH, retinal reductase, retinal short-chain dehydrogenase/reductase member 3, retinaldehyde reductase, Retinol dehydrogenase, retinol-active alcohol dehydrogenase, retSDR1, TeSADH, TsAdh319, Tsib_0319, VNG_2617G, YqhD
BRENDA pathways: acetoin degradation; chorismate metabolism; cyclohexanol degradation; degradation of sugar acids; ethanol fermentation; lipid metabolism; phenylalanine metabolism; propanol degradation
KEGG pathways: Biosynthesis of secondary metabolites; Butanoate metabolism; Fatty acid degradation; Glycerolipid metabolism; Glycolysis / Gluconeogenesis; Methane metabolism; Microbial metabolism in diverse environments; Phenylalanine metabolism; Propanoate metabolism; Pyruvate metabolism; Retinol metabolism
MetaCyc pathways: (R,R)-butanediol biosynthesis; (R,R)-butanediol degradation; (S)-propane-1,2-diol degradation; 1,3-propanediol biosynthesis (engineered); D-galacturonate degradation IV; L-phenylalanine degradation III; acetaldehyde biosynthesis I; acetone degradation I (to methylglyoxal); acetone degradation II (to acetoacetate); acetone degradation III (to propane-1,2-diol); acetylene degradation (anaerobic); butanol and isobutanol biosynthesis (engineered); cyclohexanol degradation; cytidine-5'-diphosphate-glycerol biosynthesis; detoxification of reactive carbonyls in chloroplasts; ethanol degradation I; ethanol degradation II; ethanolamine utilization; heterolactic fermentation; isopropanol biosynthesis (engineered); methanol oxidation to carbon dioxide; methanol oxidation to formaldehyde II; methylglyoxal degradation IV; methylglyoxal degradation V; mixed acid fermentation; phenylethanol biosynthesis; propane degradation I; propane degradation II; pyruvate fermentation to (R)-acetoin I; pyruvate fermentation to butanol I; pyruvate fermentation to butanol II (engineered); pyruvate fermentation to ethanol I; pyruvate fermentation to ethanol II; pyruvate fermentation to ethanol III; pyruvate fermentation to hexanol (engineered); retinol biosynthesis; salicin biosynthesis; salicortin biosynthesis; superpathway of fermentation (Chlamydomonas reinhardtii); the visual cycle I (vertebrates); toluene degradation to benzoate; traumatin and (Z)-3-hexen-1-yl acetate biosynthesis

Protein:
- Gallus gallus, Clostridium beijerinckii, Thermoanaerobacter brockii, Bacillus subtilis, Bacillus subtilis NCIMB 3610, Escherichia coli, Escherichia coli ML30, Rhodococcus rhodochrous, Rhodococcus rhodochrous NCIMB 13259, Rhodotorula graminis, Rhodotorula graminis KGX 39, Streptomyces rimosus, Streptomyces rimosus 4018, Moniezia expansa, Leuconostoc mesenteroides, Leuconostoc mesenteroides IFO 3426, Cucumis melo, Rattus norvegicus, Thermococcus kodakarensis, Equus caballus, Ralstonia sp., Ralstonia sp. DSM 6428, Homo sapiens, Klebsiella pneumoniae, Klebsiella pneumoniae DSM2026, Rhodococcus ruber, Starmerella magnoliae, Starmerella magnoliae DSMZ 70638, Thermoanaerobacter ethanolicus [Hirschberg 2001, Korkhin 1998, Wales 1994, Brophy 1990, Hatanaka 1974, Rhodes 1973, Fidge 1968, Wu 2013, Holec 2016, Kulig 2013, Lundova 2015, Ma 2013, Brummund 2015, Bartsch 2020, An 2019]
- D273-10B; Saccharomyces cerevisiae, Saccharomyces cerevisiae D273-10B [Wales 1994]
- NCIMB 9494; Pseudomonas putida, Pseudomonas putida NCIMB 9494 [Wales 1994]
- adult female and male Wistar rats; Rattus norvegicus [Thomas 2005]
- strains NCIB 8250 and HO1-N; Acinetobacter calcoaceticus [Wales 1994]
- strains NCIMB 10548 and 196A; Pseudomonas aeruginosa [Wales 1994]
- strains NRRL B592 and B593; Clostridium beijerinckii [Hiu 1987]
- var. bosis; Mycobacterium tuberculosis [Wales 1994]
- A0A0H3W5V0 (bifunctional enzyme, C-terminal section belongs to the iron-containing alcohol dehydrogenase family, N-terminal section belongs to the aldehyde dehydrogenase family); Thermoanaerobacterium saccharolyticum [Zheng 2015]
- adh12 (Q5V676); Haloarcula marismortui [Timpson 2012a]
- adh2 (D4GP73); Haloferax volcanii, Haloferax volcanii DSM 3757 [Timpson 2012b]
- adh2 (Q9HMB6); Halobacterium salinarum, Halobacterium salinarum NRC 1, Halobacterium sp., Halobacterium sp. NRC-1 [Liliensiek 2013]
- adhE (A0A0H3W5U9) (bifunctional enzyme, C-terminal section belongs to the iron-containing alcohol dehydrogenase family, N-terminal section belongs to the aldehyde dehydrogenase family); Acetivibrio thermocellus [Zheng 2015, Brown 2011]
- drd-1 (Q8H0L8); Solanum tuberosum [Montesano 2003]
- PH0743 (O58517); Pyrococcus horikoshii, Pyrococcus horikoshii ATCC 700860, Pyrococcus horikoshii DSM 12428, Pyrococcus horikoshii JCM 9974, Pyrococcus horikoshii NBRC 100139, Pyrococcus horikoshii OT-3 [Sugimoto 2017]
- RDH14 (Q9HBH5); Homo sapiens [Belyaeva 2002]
- TSIB_0319 (C6A190); Thermococcus sibiricus, Thermococcus sibiricus DSM 12597 [Lyashenko 2010, Stekhanova 2013, Stekhanova 2010]
- U6CL97; Pectobacterium atrosepticum, Pectobacterium atrosepticum DSM18077 [Elleuche 2014]

Reaction and mechanism:
- a primary alcohol + NAD(P)+ = an aldehyde + NAD(P)H + H+ (enzyme is stereospecific for the pro-R hydride of NADPH); Saccharomyces cerevisiae, Acinetobacter calcoaceticus [Wales 1994]
- a primary alcohol + NAD(P)+ = an aldehyde + NAD(P)H + H+ (the defence-related alcohol dehydrogenase DRD-1 is an alcohol:NADP+ oxidoreductase with preference for various aromatic and aliphatic aldehydes); Solanum tuberosum [Montesano 2003]
- a primary alcohol + NAD(P)+ = an aldehyde + NAD(P)H + H+ (the enzyme is an aldo-keto reductase); Gallus gallus [Hirschberg 2001]
- a primary alcohol + NAD(P)+ = an aldehyde + NAD(P)H + H+ (the human pancreas protein 2 has a retinal reductase activity); Homo sapiens [Belyaeva 2002]

Natural substrates and products:
- no activity with D-arabinose, L-arabinose, acetophenone, and 4-chloroacetophenone; Thermococcus kodakarensis [Wu 2013]
- the enzyme plays an important role in potato defence response to Erwinia carotovora; Solanum tuberosum [Montesano 2003]
- (RS)-1-phenylethanol + NAD+ -> 1-phenylethanone + NADH + H+ (100% activity); Thermococcus kodakarensis [Wu 2013]
- (RS)-1-phenylethanol + NADP+ -> 1-phenylethanone + NADPH + H+ (100% activity); Thermococcus kodakarensis [Wu 2013]
- 1-(2-bromophenyl)ethanol + NAD(P)+ -> 1-(2-bromophenyl)ethanone + NAD(P)H + H+ (11.3% activity compared to (RS)-1-phenylethanol); Thermococcus kodakarensis [Wu 2013]
- 1-(2-chlorophenyl)ethanol + NAD(P)+ -> 1-(2-chlorophenyl)ethanone + NAD(P)H + H+ (16.4% activity compared to (RS)-1-phenylethanol); Thermococcus kodakarensis [Wu 2013]
- 1-(3-bromophenyl)ethanol + NAD(P)+ -> 1-(3-bromophenyl)ethanone + NAD(P)H + H+ (315% activity compared to (RS)-1-phenylethanol); Thermococcus kodakarensis [Wu 2013]
- 1-(3-chlorophenyl)ethanol + NAD(P)+ -> 1-(3-chlorophenyl)ethanone + NAD(P)H + H+ (205% activity compared to (RS)-1-phenylethanol); Thermococcus kodakarensis [Wu 2013]
- 1-(4-bromophenyl)ethanol + NAD(P)+ -> 1-(4-bromophenyl)ethanone + NAD(P)H + H+ (167% activity compared to (RS)-1-phenylethanol); Thermococcus kodakarensis [Wu 2013]
- 1-(4-chlorophenyl)ethanone + NAD(P)+ -> 1-(4-chlorophenyl)ethanone + NAD(P)H + H+ (151% activity compared to (RS)-1-phenylethanol); Thermococcus kodakarensis [Wu 2013]
- 1-(4-fluorophenyl)ethanol + NAD(P)+ -> 1-(4-fluorophenyl)ethanol + NAD(P)H + H+ (119% activity compared to (RS)-1-phenylethanol); Thermococcus kodakarensis [Wu 2013]
- 1-(4-methylphenyl)ethanone + NAD(P)+ -> 1-(4-methylphenyl)ethanol + NAD(P)H + H+ (189% activity compared to (RS)-1-phenylethanol); Thermococcus kodakarensis [Wu 2013]
- 1-butanol + NAD(P)+ -> butanal + NAD(P)H + H+ (2.3% activity compared to (RS)-1-phenylethanol); Thermococcus kodakarensis [Wu 2013]
- 1-heptanol + NAD(P)+ -> heptanal + NAD(P)H + H+ (3.3% activity compared to (RS)-1-phenylethanol); Thermococcus kodakarensis [Wu 2013]
- 1-hexanol + NAD(P)+ -> hexanal + NAD(P)H + H+ (2.8% activity compared to (RS)-1-phenylethanol); Thermococcus kodakarensis [Wu 2013]
- 1-octanol + NAD(P)+ -> octanal + NAD(P)H + H+ (2.3% activity compared to (RS)-1-phenylethanol); Thermococcus kodakarensis [Wu 2013]
- 1-pentanol + NAD(P)+ -> pentanal + NAD(P)H + H+ (2.8% activity compared to (RS)-1-phenylethanol); Thermococcus kodakarensis [Wu 2013]
- 1-phenyl-1,2-ethanediol + NAD(P)+ -> ? (3.4% activity compared to (RS)-1-phenylethanol); Thermococcus kodakarensis [Wu 2013]
- 1-phenyl-1-propanol + NAD(P)+ -> 1-phenylpropionaldehyde + NAD(P)H + H+ (13.1% activity compared to (RS)-1-phenylethanol); Thermococcus kodakarensis [Wu 2013]
- 1-phenyl-2-propanol + NAD(P)+ -> 1-phenylpropan-2-one + NAD(P)H + H+ (39.1% activity compared to (RS)-1-phenylethanol); Thermococcus kodakarensis [Wu 2013]
- 1-propanol + NAD(P)+ -> propionaldehyde + NAD(P)H + H+ (1.2% activity compared to (RS)-1-phenylethanol); Thermococcus kodakarensis [Wu 2013]
- 2,2,2-trifluoroacetophenone + NAD(P)H + H+ -> 2,2,2-trifluoro-1-phenylethan-1-ol + NAD(P)+ (180% activity compared to acetoin); Thermococcus kodakarensis [Wu 2013]
- 2-bromoacetophenone + NAD(P)H + H+ -> 1-(2-bromophenyl)ethanone + NAD(P)+ (8.7% activity compared to acetoin); Thermococcus kodakarensis [Wu 2013]
- 2-butanol + NAD(P)+ -> butan-2-one + NAD(P)H + H+ (22.3% activity compared to (RS)-1-phenylethanol); Thermococcus kodakarensis [Wu 2013]
- 2-chloro-1-phenylethanol + NAD(P)+ -> 2-chloro-1-phenylethan-1-one + NAD(P)H + H+ (0.3% activity compared to (RS)-1-phenylethanol); Thermococcus kodakarensis [Wu 2013]
- 2-heptanol + NAD(P)+ -> heptan-2-one + NAD(P)H + H+ (61.6% activity compared to (RS)-1-phenylethanol); Thermococcus kodakarensis [Wu 2013]
- 2-hexanol + NAD(P)+ -> hexan-2-one + NAD(P)H + H+ (38.7% activity compared to (RS)-1-phenylethanol); Thermococcus kodakarensis [Wu 2013]
- 2-hexanone + NAD(P)H + H+ -> hexan-2-ol + NAD(P)+ (3.6% activity compared to acetoin); Thermococcus kodakarensis [Wu 2013]
- 2-octanol + NAD(P)+ -> octan-2-one + NAD(P)H + H+ (45.8% activity compared to (RS)-1-phenylethanol); Thermococcus kodakarensis [Wu 2013]
- 2-pentanol + NAD(P)+ -> pentan-2-one + NAD(P)H + H+ (30.2% activity compared to (RS)-1-phenylethanol); Thermococcus kodakarensis [Wu 2013]
- 2-phenylethanol + NAD(P)+ -> phenylacetaldehyde + NAD(P)H + H+ (0.3% activity compared to (RS)-1-phenylethanol); Thermococcus kodakarensis [Wu 2013]
- 2-propanol + NAD(P)+ -> propan-2-one + NAD(P)H + H+ (5.3% activity compared to (RS)-1-phenylethanol); Thermococcus kodakarensis [Wu 2013]
- acetoin + NAD(P)+ -> butan-2,3-dione + NAD(P)H + H+ (100% activity); Thermococcus kodakarensis [Wu 2013]
- acetoin + NAD(P)H + H+ -> 2,3-butanediol + NAD(P)+ (4.5% activity compared to (RS)-1-phenylethanol); Thermococcus kodakarensis [Wu 2013]
- acetone + NAD(P)H + H+ -> propan-2-ol + NAD(P)+ (4.1% activity compared to acetoin); Thermococcus kodakarensis [Wu 2013]
- all-trans-retinal + NADPH + H+ -> all-trans-retinol + NADP+; Homo sapiens [Lundova 2015]
- cyclohexanol + NAD(P)+ -> cyclohexanone + NAD(P)H + H+ (52.3% activity compared to (RS)-1-phenylethanol); Thermococcus kodakarensis [Wu 2013]
- cyclohexanone + NAD(P)H + H+ -> cyclohexanol + NAD(P)+ (19.1% activity compared to acetoin); Thermococcus kodakarensis [Wu 2013]
- D-arabinose + NAD(P)+ -> ? (21.4% activity compared to (RS)-1-phenylethanol); Thermococcus kodakarensis [Wu 2013]
- dihydroxyacetone + NAD(P)H + H+ -> ? (34.8% activity compared to acetoin); Thermococcus kodakarensis [Wu 2013]
- ethanol + NAD(P)+ -> acetaldehyde + NAD(P)H + H+ (0.5% activity compared to (RS)-1-phenylethanol); Thermococcus kodakarensis [Wu 2013]
- ethyl pyruvate + NAD(P)H + H+ -> ? (294% activity compared to acetoin); Thermococcus kodakarensis [Wu 2013]
- hexanal + NAD(P)H + H+ -> hexan-1-ol + NAD(P)+ (12.9% activity compared to acetoin); Thermococcus kodakarensis [Wu 2013]
- L-arabinose + NAD(P)+ -> ? (5.2% activity compared to (RS)-1-phenylethanol); Thermococcus kodakarensis [Wu 2013]
- meso-2,3-butanediol + NAD+ -> ? (272% activity compared to (RS)-1-phenylethanol); Thermococcus kodakarensis [Wu 2013]
- meso-2,3-butanediol + NADP+ -> ? (272% activity compared to (RS)-1-phenylethanol); Thermococcus kodakarensis [Wu 2013]
- methanol + NAD(P)+ -> formaldehyde + NAD(P)H + H+ (0.2% activity compared to (RS)-1-phenylethanol); Thermococcus kodakarensis [Wu 2013]
- methyl benzoylformate + NAD(P)H + H+ -> ? (67% activity compared to acetoin); Thermococcus kodakarensis [Wu 2013]
- phenylacetaldehyde + NAD(P)H + H+ -> 2-phenylethan-1-ol + NAD(P)+ (18.6% activity compared to acetoin); Thermococcus kodakarensis [Wu 2013]
- pyruvic aldehyde + NAD(P)H + H+ -> ? (328% activity compared to acetoin); Thermococcus kodakarensis [Wu 2013]
- retinaldehyde + NADH <=> retinol + NAD+ (the enzyme is involved in retinol and vitamin A metabolism, retinoic acid is important in intestinal epithelial cell proliferation and differentiation, the enzyme also plays a role in dietary conversion of beta-carotene to retinol via retinaldehyde); Rattus norvegicus [Thomas 2005]

Substrates and products:
- 4-nitroacetophenone, benzyl, cortisone and progesterone are no substrates; Homo sapiens [Lundova 2015]
- HvADH2 accepts a broad range of substrates, no activity with methanol; Haloferax volcanii, Haloferax volcanii DSM 3757 [Timpson 2012b]
- in wild-type strains, NADH is the preferred cofactor for both aldehyde dehydrogenase ALDH and alcohol dehydrogenase ADH activities. In high-ethanol-producing (ethanologen) strains of Thermoanaerobacterium saccharolyticum, both ALDH and ADH activities show increased NADPH-linked activity; Thermoanaerobacterium saccharolyticum [Zheng 2015]
- in wild-type strains, NADH is the preferred cofactor for both aldehyde dehydrogenase ALDH and alcohol dehydrogenase ADH activities. The AdhE protein of the ethanologenic strain of Clostridium thermocellum has acquired high NADPH-linked ADH activity while maintaining NADH-linked ALDH and ADH activities at wild-type levels; Acetivibrio thermocellus [Zheng 2015]
- lactol substrates (4R,6S)-6-(chloromethyl)oxane-2,4-diol and (4R,6R)-6-butyloxane-2,4-diol for the biocatalytic oxidations are obtained from 2-deoxy-D-ribose 5-phosphate aldolase (DERA) catalyzed reactions of the corresponding acceptor aldehydes chloroacetaldehyde and pentanal, respectively and at least two equivalents of acetaldehyde as described previously. Development of an efficient biocatalytic process on pilot plant scale to oxidize the aliphatic hydroxylactol substrate (4R,6R)-6-butyloxane-2,4-diol to the corresponding lactone product (4R,6R)-6-butyl-4-hydroxyoxan-2-one employing the wild-type alcohol dehydrogenase ADHA; Starmerella magnoliae, Starmerella magnoliae DSMZ 70638 [Bartsch 2020]
- no activity with dihydroxyacetone, hydroxyacetone, and acetone; Klebsiella pneumoniae, Klebsiella pneumoniae DSM2026 [Ma 2013]
- no activity with glyoxal, methanal, and ethanal; Pectobacterium atrosepticum, Pectobacterium atrosepticum DSM18077, Pectobacterium atrosepticum DSM 18077 [Elleuche 2014]
- no activity with methanol and ethanol; Ralstonia sp., Ralstonia sp. DSM 6428 [Kulig 2013]
- no oxidation of methanol, methoxyethanol, ethylene glycol, or D-galactose. No reduction of acetone, cyclopentanone, D-arabinose, D-xylose, D-glucose or cellobiose; Thermococcus sibiricus [Stekhanova 2010]
- no substrates: methanol, glycerol; Halobacterium sp., Halobacterium sp. NRC-1 [Liliensiek 2013]
- not: conferyl aldehyde and sinapaldehyde, the enzyme exhibits an absolute requirement for NADPH as cofactor and can not be substituted by NADH; Solanum tuberosum [Montesano 2003]
- preference for short-chain alcohol substrates, particularly for 1-propanol (100%) and ethanol (84%), no activity with glycerol or methanol; Halobacterium salinarum, Halobacterium salinarum NRC 1 [Liliensiek 2013]
- substrate specificity of Ni-PhADH for alcohol oxidation reactions and aldehyde reduction reactions, overview. No activity with 2-butanol, tert-butanol, and 2,3-butanediol; Pyrococcus horikoshii, Pyrococcus horikoshii DSM 12428, Pyrococcus horikoshii NBRC 100139, Pyrococcus horikoshii JCM 9974, Pyrococcus horikoshii ATCC 700860, Pyrococcus horikoshii OT-3 [Sugimoto 2017]
- the enzyme does not accept methanol, 2-propanol, glycerol or glucose as substrates; Haloarcula marismortui [Timpson 2012a]
- the enzyme shows no oxidative activities towards alcoholic compounds; Pectobacterium atrosepticum, Pectobacterium atrosepticum DSM18077, Pectobacterium atrosepticum DSM 18077 [Elleuche 2014]
- (1R)-1-hydroxy-1-phenylpropan-2-one + NADPH + H+ -> (1R)-1-phenylpropane-1,2-diol + NADP+; Ralstonia sp. [Kulig 2013]
- (2R)-2-hydroxy-1-(4-methoxyphenyl)propan-1-one + NADPH + H+ -> (2R)-1-(4-methoxyphenyl)propane-1,2-diol + NADP+; Ralstonia sp. [Kulig 2013]
- (2S)-2-hydroxy-1-(4-methoxyphenyl)propan-1-one + NADPH + H+ -> (2S)-1-(4-methoxyphenyl)propane-1,2-diol + NADP+; Ralstonia sp. [Kulig 2013]
- (2S,5S)-2,5-hexanediol + NADP+ -> ? + NADPH + H+; Thermococcus sibiricus, Thermococcus sibiricus DSM 12597 [Stekhanova 2013]
- (4R,6R)-6-butyloxane-2,4-diol + NAD+ -> (4R,6R)-6-butyl-4-hydroxyoxan-2-one + NADH + H+; Starmerella magnoliae, Starmerella magnoliae DSMZ 70638 [Bartsch 2020]
- (4R,6R)-6-butyloxane-2,4-diol + NADP+ -> (4R,6R)-6-butyl-4-hydroxyoxan-2-one + NADPH + H+; Starmerella magnoliae, Starmerella magnoliae DSMZ 70638 [Bartsch 2020]
- (4R,6R)-6-pentyloxane-2,4-diol + NAD+ -> (4R,6R)-4-hydroxy-6-pentyloxan-2-one + NADH + H+; Starmerella magnoliae, Starmerella magnoliae DSMZ 70638 [Bartsch 2020]
- (4R,6R)-6-pentyloxane-2,4-diol + NADP+ -> (4R,6R)-4-hydroxy-6-pentyloxan-2-one + NADPH + H+; Starmerella magnoliae, Starmerella magnoliae DSMZ 70638 [Bartsch 2020]
- (4R,6S)-6-(chloromethyl)oxane-2,4-diol + NAD+ -> (4R,6S)-6-(chloromethyl)-4-hydroxyoxan-2-one + NADH + H+; Starmerella magnoliae [Bartsch 2020]
- (4R,6S)-6-(chloromethyl)oxane-2,4-diol + NADP+ -> (4R,6S)-6-(chloromethyl)-4-hydroxyoxan-2-one + NADPH + H+; Starmerella magnoliae [Bartsch 2020]
- (R)-2-hydroxypropiophenone + NADPH + H+ <=> ?; Ralstonia sp. [Kulig 2013]
- (S)-2-butanol + NADP+ -> butanone + NADPH (196% relative activity as compared to 2-propanol); Thermococcus sibiricus [Stekhanova 2010]
- (S)-2-butanol + NADP+ -> butanone + NADPH + H+ (196% of the activity with 2-propanol, 2fold preference for (S)-2-butanol over (RS)-2-butanol); Thermococcus sibiricus [Stekhanova 2010]
- (S)-2-hydroxypropiophenone + NADPH + H+ <=> ?; Ralstonia sp. [Kulig 2013]
- 1,2-propanediol + NAD+ <=> ? + NADH + H+; Pyrococcus horikoshii [Sugimoto 2017]
- 1,3-butanediol + NADP+ -> ? + NADPH + H+ (91% relative activity as compared to 2-propanol); Thermococcus sibiricus [Stekhanova 2010]
- 1,3-propanediol + NAD+ <=> ? + NADH + H+; Pyrococcus horikoshii [Sugimoto 2017]
- 1,4-butanediol + NAD+ <=> ? + NADH + H+; Pyrococcus horikoshii [Sugimoto 2017]
- 1-butanol + NAD+ <=> butanal + NADH + H+; Pyrococcus horikoshii, Pyrococcus horikoshii DSM 12428, Pyrococcus horikoshii NBRC 100139, Pyrococcus horikoshii JCM 9974, Pyrococcus horikoshii ATCC 700860, Pyrococcus horikoshii OT-3 [Sugimoto 2017]
- 1-butanol + NADP+ -> 1-butanal + NADPH + H+; Haloferax volcanii [Timpson 2012b]
- 1-butanol + NADP+ -> butanal + NADPH (80% relative activity as compared to 2-propanol); Thermococcus sibiricus [Stekhanova 2010]
- 1-butanol + NADP+ -> butanal + NADPH + H+ (117% of the activity compared to ethanol); Haloarcula marismortui [Timpson 2012a]
- 1-butanol + NADP+ -> butanal + NADPH + H+ (80% compared to activity with 1-propanol); Halobacterium salinarum, Halobacterium salinarum NRC 1 [Liliensiek 2013]
- 1-butanol + NADP+ -> butanal + NADPH + H+ (80% of the activtiy with 1-propanol); Halobacterium sp., Halobacterium sp. NRC-1 [Liliensiek 2013]
- 1-butanol + NADP+ <=> butanal + NADPH + H+; Pyrococcus horikoshii [Sugimoto 2017]
- 1-heptanol + NAD+ <=> heptanal + NADH + H+; Pyrococcus horikoshii, Pyrococcus horikoshii DSM 12428, Pyrococcus horikoshii NBRC 100139, Pyrococcus horikoshii JCM 9974, Pyrococcus horikoshii ATCC 700860, Pyrococcus horikoshii OT-3 [Sugimoto 2017]
- 1-hexanol + NAD+ <=> hexanal + NADH + H+; Pyrococcus horikoshii, Pyrococcus horikoshii DSM 12428, Pyrococcus horikoshii NBRC 100139, Pyrococcus horikoshii JCM 9974, Pyrococcus horikoshii ATCC 700860, Pyrococcus horikoshii OT-3 [Sugimoto 2017]
- 1-octanol + NAD+ <=> octanal + NADH + H+; Pyrococcus horikoshii [Sugimoto 2017]
- 1-pentanol + NAD+ <=> pentanal + NADH + H+; Pyrococcus horikoshii [Sugimoto 2017]
- 1-pentanol + NADP+ -> pentanal + NADPH + H+ (74% of the activity compared to ethanol); Haloarcula marismortui [Timpson 2012a]
- 1-pentanol + NADP+ -> pentanal + NADPH + H+ (about 75% of the activity with 1-butanol); Haloferax volcanii, Haloferax volcanii DSM 3757 [Timpson 2012b]
- 1-phenylethanol + NADP+ -> 1-phenylethanone + NADPH + H+ (35% of the activtiy with 1-propanol); Halobacterium sp. [Liliensiek 2013]
- 1-phenylethanol + NADP+ -> acetophenone + NADPH + H+ (35% compared to activity with 1-propanol); Halobacterium salinarum [Liliensiek 2013]
- 1-phenylmethanol + NADP+ -> benzaldehyde + NADPH + H+ (180% relative activity as compared to 2-propanol); Thermococcus sibiricus [Stekhanova 2010]
- 1-propanol + NAD+ -> propanal + NADH + H+ (dual cofactor dependency, NAD+ shows 60% of the activity with NADP+); Halobacterium salinarum, Halobacterium salinarum NRC 1 [Liliensiek 2013]
- 1-propanol + NAD+ <=> propanal + NADH + H+; Pyrococcus horikoshii [Sugimoto 2017]
- 1-propanol + NADP+ -> propanal + NADPH + H+; Thermococcus sibiricus, Thermococcus sibiricus DSM 12597, Halobacterium sp., Halobacterium sp. NRC-1 [Lyashenko 2010, Liliensiek 2013]
- 1-propanol + NADP+ -> propanal + NADPH + H+ (137% of the activity compared to ethanol); Haloarcula marismortui [Timpson 2012a]
- 1-propanol + NADP+ -> propanal + NADPH + H+ (about 60% of the activity with 1-butanol); Haloferax volcanii, Haloferax volcanii DSM 3757 [Timpson 2012b]
- 1-propanol + NADP+ -> propanal + NADPH + H+ (dual cofactor dependency, NAD+ shows 60% of the activity with NADP+); Halobacterium salinarum [Liliensiek 2013]
- 2,3-pentanedione + NADPH + H+ -> ? + NADP+; Thermococcus sibiricus, Thermococcus sibiricus DSM 12597 [Stekhanova 2013]
- 2,5-hexandione + NADH + H+ <=> ?; Ralstonia sp. [Kulig 2013]
- 2-bromobenzaldehyde + NADPH + H+ -> 2-bromobenzyl alcohol + NADP+; Ralstonia sp. [Kulig 2013]
- 2-bromobenzaldehyde + NADPH <=> 2-bromobenzyl alcohol + NADP+; Ralstonia sp. [Kulig 2013]
- 2-butanol + NADP+ -> 2-butanone + NADPH + H+ (43% of the activity compared to ethanol); Haloarcula marismortui [Timpson 2012a]
- 2-butanol + NADP+ -> butanone + NADPH + H+ (30% compared to activity with 1-propanol); Halobacterium salinarum [Liliensiek 2013]
- 2-butanol + NADP+ -> butanone + NADPH + H+ (30% of the activtiy with 1-propanol); Halobacterium sp. [Liliensiek 2013]
- 2-butanol + NADP+ -> butanone + NADPH + H+ (about 25% of the activity with 1-butanol); Haloferax volcanii [Timpson 2012b]
- 2-cyclohexenol + NADP+ <=> 2-cyclohexenone + NADH + H+; Ralstonia sp. [Kulig 2013]
- 2-cyclohexenone + NADH + H+ <=> 2-cyclohexenol + NADP+; Ralstonia sp. [Kulig 2013]
- 2-fluorobenzaldehyde + NADPH + H+ -> 2-fluorobenzyl alcohol + NADP+; Ralstonia sp. [Kulig 2013]
- 2-hydroxy-2-methyl-1-phenylpropan-1-one + NADPH + H+ -> 2-methyl-1-phenylpropan-1,2-diol + NADP+; Ralstonia sp. [Kulig 2013]
- 2-hydroxy-3-methoxybenzaldehyde + NADPH + H+ -> 2-hydroxy-3-methoxybenzyl alcohol + NADP+; Solanum tuberosum [Montesano 2003]
- 2-methoxybenzaldehyde + NADPH + H+ -> 2-methoxybenzyl alcohol + NADP+; Ralstonia sp., Ralstonia sp. DSM 6428 [Kulig 2013]
- 2-methoxybenzaldehyde + NADPH + H+ -> 2-methoxybenzyl alcohol + NADP+ (highest activity); Solanum tuberosum [Montesano 2003]
- 2-methylbenzaldehyde + NADPH + H+ -> 2-methylbenzyl alcohol + NADP+; Ralstonia sp. [Kulig 2013]
- 2-pentanol + NADP+ -> 2-pentanone + NADPH + H+ (67% relative activity as compared to 2-propanol); Thermococcus sibiricus [Stekhanova 2010]
- 2-pentanol + NADP+ -> pentan-2-one + NADPH + H+ (67% of the activity with 2-propanol); Thermococcus sibiricus [Stekhanova 2010]
- 2-propanol + NADP+ -> acetone + NADPH; Thermococcus sibiricus, Thermococcus sibiricus DSM 12597 [Lyashenko 2010, Stekhanova 2010]
- 2-propanol + NADP+ -> acetone + NADPH + H+; Thermococcus sibiricus, Thermococcus sibiricus DSM 12597 [Stekhanova 2013, Stekhanova 2010]
- 2-propanol + NADP+ -> acetone + NADPH + H+ (25% compared to activity with 1-propanol); Halobacterium salinarum, Halobacterium salinarum NRC 1 [Liliensiek 2013]
- 3,4-dimethoxybenzaldehyde + NADPH + H+ -> 3,4-dimethoxybenzyl alcohol + NADP+; Solanum tuberosum [Montesano 2003]
- 3-fluorobenzaldehyde + NADPH <=> 3-fluorobenzyl alcohol + NADP+; Ralstonia sp. [Kulig 2013]
- 3-hydroxypropionaldehyde + NADPH + H+ -> propan-1,3-diol + NADP+ (100% activity); Klebsiella pneumoniae, Klebsiella pneumoniae DSM2026 [Ma 2013]
- 3-methoxybenzaldehyde + NADPH + H+ -> 3-methoxybenzyl alcohol + NADP+; Ralstonia sp. [Kulig 2013]
- 3-methyl-2-pentanone + NADPH + H+ -> ? + NADP+ (13% relative activity as compared to pyruvaldehyde); Thermococcus sibiricus [Stekhanova 2010]
- 3-methylbenzaldehyde + NADPH + H+ -> 3-methylbenzyl alcohol + NADP+; Ralstonia sp. [Kulig 2013]
- 3-methylbutanal + NADP+ -> ? + NADPH + H+ (about% of the activity with 1-butanol); Haloferax volcanii [Timpson 2012b]
- 3-methylcyclohexanol + NADP+ <=> ?; Ralstonia sp. [Kulig 2013]
- 3-methylcyclohexanone + NADH + H+ <=> 3-methylcyclohexanol + NAD+; Ralstonia sp. [Kulig 2013]
- 4-androstene-3,17-dione + NADPH + H+ -> ?; Homo sapiens [Lundova 2015]
- 4-bromobenzaldehyde + NADPH + H+ -> 4-bromobenzyl alcohol + NADP+; Ralstonia sp. [Kulig 2013]
- 4-fluorobenzaldehyde + NADPH + H+ -> 4-fluorobenzyl alcohol + NADP+; Ralstonia sp. [Kulig 2013]
- 4-methoxybenzaldehyde + NADPH + H+ -> 4-methoxybenzyl alcohol + NADP+; Solanum tuberosum, Ralstonia sp., Ralstonia sp. DSM 6428 [Montesano 2003, Kulig 2013]
- 4-methylbenzaldehyde + NADPH + H+ -> 4-methylbenzyl alcohol + NADP+; Ralstonia sp. [Kulig 2013]
- 4-methylnitrosamino-1-(3-pyridyl)-1-butanone + NADPH + H+ -> ?; Homo sapiens [Lundova 2015]
- 4-methylpentan-2-one + NADPH + H+ -> 4-methylpentan-2-ol + NADP+; Ralstonia sp. [Kulig 2013]
- 4-nitroacetophenone + NADPH + H+ -> ?; Homo sapiens [Lundova 2015]
- 4-phenyl-2-butanone + NADH + H+ <=> 4-phenyl-2-butanol + NAD+; Ralstonia sp. [Kulig 2013]
- acetaldehyde + NADH + H+ -> ethanol + NAD+; Acetivibrio thermocellus, Thermoanaerobacterium saccharolyticum [Zheng 2015, Brown 2011]
- acetaldehyde + NADH + H+ <=> ethanol + NAD+; Cucumis melo [Rhodes 1973]
- acetaldehyde + NADPH + H+ -> ethanol + NADP+; Haloarcula marismortui, Halobacterium sp., Halobacterium sp. NRC-1, Acetivibrio thermocellus, Thermoanaerobacterium saccharolyticum [Timpson 2012a, Liliensiek 2013, Zheng 2015, Brown 2011]
- acetaldehyde + NADPH + H+ -> ethanol + NADP+ (2.2% activity compared to 3-hydroxypropionaldehyde); Klebsiella pneumoniae, Klebsiella pneumoniae DSM2026 [Ma 2013]
- acetaldehyde + NADPH + H+ <=> ethanol + NADP+; Cucumis melo [Rhodes 1973]
- acetaldehyde + NADPH <=> ethanol + NADP+; Ralstonia sp. [Kulig 2013]
- acetohexamide + NADPH + H+ -> ?; Homo sapiens [Lundova 2015]
- acetoin + NADPH + H+ -> ? (1.9% activity compared to 3-hydroxypropionaldehyde); Klebsiella pneumoniae [Ma 2013]
- acetone + NADH + H+ <=> propan-2-ol + NAD+; Ralstonia sp. [Kulig 2013]
- acetophenone + NADH + H+ <=> 1-phenylethan-1-ol + NAD+; Ralstonia sp. [Kulig 2013]
- acrolein + NADPH + H+ -> prop-2-en-1-ol + NADP+ (41.8% activity compared to 3-hydroxypropionaldehyde); Klebsiella pneumoniae [Ma 2013]
- all-trans-retinol + NADP+ <=> all-trans-retinal + NADPH + H+; Homo sapiens [Belyaeva 2002]
- allyl alcohol + NADP+ <=> acrylaldehyde + NADPH; Leuconostoc mesenteroides, Leuconostoc mesenteroides IFO 3426 [Hatanaka 1974]
- allyl alcohol + NADP+ <=> acrylaldehyde + NADPH (28% of activity with hexan-1-ol); Acinetobacter calcoaceticus [Wales 1994]
- benzaldehyde + NAD(P)H -> benzyl alcohol + NAD(P)+; Rattus norvegicus [Fidge 1968]
- benzaldehyde + NADPH + H+ -> benzyl alcohol + NADP+; Solanum tuberosum [Montesano 2003]
- benzaldehyde + NADPH <=> benzyl alcohol + NADP+; Ralstonia sp., Ralstonia sp. DSM 6428 [Kulig 2013]
- benzyl alcohol + NADP+ -> benzaldehyde + NADPH + H+ (180% of the activity with 2-propanol); Thermococcus sibiricus [Stekhanova 2010]
- benzyl alcohol + NADP+ -> benzaldehyde + NADPH + H+ (20% compared to activity with 1-propanol); Halobacterium salinarum [Liliensiek 2013]
- benzyl alcohol + NADP+ -> benzaldehyde + NADPH + H+ (about% of the activity with 1-butanol); Haloferax volcanii, Haloferax volcanii DSM 3757 [Timpson 2012b]
- benzyl alcohol + NADP+ <=> benzaldehyde + NADPH; Acinetobacter calcoaceticus, Ralstonia sp., Ralstonia sp. DSM 6428 [Wales 1994, Kulig 2013]
- benzylalcohol + NAD+ <=> benzaldehyde + NADH + H+; Pyrococcus horikoshii [Sugimoto 2017]
- butan-1,4-diol + NADP+ <=> butandialdehyde + NADPH (29% of activity with hexan-1-ol); Acinetobacter calcoaceticus [Wales 1994]
- butan-1-ol + NADP+ <=> butanal + NADPH; Leuconostoc mesenteroides, Leuconostoc mesenteroides IFO 3426 [Hatanaka 1974]
- butan-1-ol + NADP+ <=> butanal + NADPH (36.3% of activity with hexan-1-ol); Acinetobacter calcoaceticus [Wales 1994]
- butan-1-ol + NADP+ <=> butanal + NADPH + H+; Saccharomyces cerevisiae, Saccharomyces cerevisiae D273-10B [Wales 1994]
- butan-2-ol + NADP+ -> butan-2-one + NADPH + H+; Ralstonia sp. [Kulig 2013]
- butan-2-one + NADPH + H+ -> butan-2-ol + NADP+; Ralstonia sp. [Kulig 2013]
- butanal + NAD(P)H + H+ -> butan-1-ol + NAD(P)+; Rattus norvegicus [Fidge 1968]
- butanal + NADPH + H+ -> 1-butanol + NAD(P)+ (44% activity compared to pentanal); Pectobacterium atrosepticum [Elleuche 2014]
- butanal + NADPH + H+ <=> butan-1-ol + NADP+; Saccharomyces cerevisiae, Saccharomyces cerevisiae D273-10B, Clostridium beijerinckii [Wales 1994, Hiu 1987]
- butyraldehyde + NADPH + H+ -> butanol + NADP+ (118.4% activity compared to 3-hydroxypropionaldehyde); Klebsiella pneumoniae, Klebsiella pneumoniae DSM2026 [Ma 2013]
- cellobiose + NADP+ -> ? + NADPH + H+ (71% of the activity with 2-propanol); Thermococcus sibiricus [Stekhanova 2010]
- cellobiose + NADP+ -> ? + NADPH + H+ (71% relative activity as compared to 2-propanol); Thermococcus sibiricus [Stekhanova 2010]
- cinnamaldehyde + NADPH + H+ -> cinnamyl alcohol + NADP+; Solanum tuberosum [Montesano 2003]
- cis-2-butenol + NAD(P)H -> trans-2-butenal + NAD(P)+; Leuconostoc mesenteroides, Leuconostoc mesenteroides IFO 3426 [Hatanaka 1974]
- cis-4-cyclopentene-1,3-diol + NADP+ -> (R)-4-hydroxy-2-cyclopentenone + NADPH + H+; Ralstonia sp. [Holec 2016]
- cis-4-heptenal + NAD(P)+ -> cis-4-heptenol + NAD(P)H; Leuconostoc mesenteroides [Hatanaka 1974]
- cis-hex-3-en-1-ol + NADP+ <=> cis-hex-3-en-1-al + NADPH (18.7% of activity with hexan-1ol); Acinetobacter calcoaceticus [Wales 1994]
- citral + NAD(P)H -> citrol + NAD(P)+; Rattus norvegicus [Fidge 1968]
- cyclohexanol + NAD+ <=> cyclohexanone + NADH + H+; Pyrococcus horikoshii [Sugimoto 2017]
- cyclohexanol + NADP+ <=> cyclohexanone + NADH + H+; Ralstonia sp. [Kulig 2013]
- cyclohexanone + NADH + H+ <=> cyclohexanol + NAD+; Ralstonia sp. [Kulig 2013]
- cyclohexanone + NADH + H+ <=> cyclohexanol + NADP+; Ralstonia sp. [Kulig 2013]
- D-arabinose + NADP+ -> ? + NADPH + H+ (200% relative activity as compared to 2-propanol); Thermococcus sibiricus [Stekhanova 2010]
- D-arabinose + NADP+ -> D-arabitol + NADPH + H+ (200% of the activity with 2-propanol. D-arabinose is preferred over L-arabinose); Thermococcus sibiricus [Stekhanova 2010]

References:
[Hirschberg 2001] Hirschberg, D.; Cederlund, E.; Crosas, B.; Jonsson, A.; Tryggvason, S.; Farres, J.; Pares, X.; Bergmann, T.; Jörnvall, H. N-terminal acetylation in a third protein family of vertebrate alcohol dehydrogenase/retinal reductase found through a proteomics approach in enzyme characterization (2001), Cell. Mol. Life Sci., 58, 1323-1326.
[Korkhin 1998] Korkhin, Y.; Kalb(Giloa), A.J.; Peretz, M.; Bogin, O.; Burstein, Y.; Frolow, F. NADP-dependent bacterial alcohol dehydrogenases: crystal structure, cofactor-binding and cofactor specificity of the ADHs of Clostridium beijerinckii and Thermoanaerobacter brockii (1998), J. Mol. Biol., 278, 967-981.
[Wales 1994] Wales, M.R.; Fewson, C.A. NADP-dependent alcohol dehydrogenases in bacteria and yeast: purification and partial characterization of the enzymes from Acinetobacter calcoaceticus and Saccharomyces cerevisiae (1994), Microbiology, 140, 173-183.
[Brophy 1990] Brophy, P.M.; Crowley, P.; Barrett, J. A novel NADPH/NADH-dependent aldehyde reduction enzyme isolated from the tapeworm Moniezia expansa (1990), FEBS Lett., 263, 305-307.
[Hiu 1987] Hiu, S.F.; Zhu, C.X.; Yan R.T.; Chen, J.S. Butanol-ethanol dehydrogenase and butanol-ethanol-isopropanol dehydrogenase: different alcohol dehydrogenases in two strains of Clostridium beijerinckii (Clostridium butylicium) (1987), Appl. Environ. Microbiol., 53, 697-703.
[Hatanaka 1974] Hatanaka, A.; Kajiwara, T.; Tomohiro, S. Purification and properties of alcohol dehydrogenase from Leuconostoc mesenteroides (1974), Agric. Biol. Chem., 38, 1819-1833.
[Rhodes 1973] Rhodes, M.J.C. Co-factor specificity of plant alcohol dehydrogenase (1973), Phytochemistry, 12, 307-314.
[Fidge 1968] Fidge, N.H.; Goodman, D.S. The enzymatic reduction of retinal to retinol in rat intestine (1968), J. Biol. Chem., 243, 4372-4379.
[Belyaeva 2002] Belyaeva, O.V.; Kedishvili, N.Y. Human pancreas protein 2 (PAN2) has a retinal reductase activity and is ubiquitously expressed in human tissues (2002), FEBS Lett., 531, 489-493.
[Montesano 2003] Montesano, M.; Hyytiainen, H.; Wettstein, R.; Palva, E.T. A novel potato defence-related alcohol:NADP+ oxidoreductase induced in response to Erwinia carotovora (2003), Plant Mol. Biol., 52, 177-189.
[Thomas 2005] Thomas, S.; Prabhu, R.; Balasubramanian, K.A. Retinoid metabolism in the rat small intestine (2005), Br. J. Nutr., 93, 59-63.
[Timpson 2012a] Timpson, L.M.; Alsafadi, D.; Mac Donnchadha, C.; Liddell, S.; Sharkey, M.A.; Paradisi, F. Characterization of alcohol dehydrogenase (ADH12) from Haloarcula marismortui, an extreme halophile from the Dead Sea (2012), Extremophiles, 16, 57-66.
[Lyashenko 2010] Lyashenko, A.V.; Bezsudnova, E.Y.; Gumerov, V.M.; Lashkov, A.A.; Mardanov, A.V.; Mikhailov, A.M.; Polyakov, K.M.; Popov, V.O.; Ravin, N.V.; Skryabin, K.G.; Zabolotniy, V.K.; Stekhanova, T.N.; Kovalchuk, M.V. Expression, purification and crystallization of a thermostable short-chain alcohol dehydrogenase from the archaeon Thermococcus sibiricus (2010), Acta Crystallogr. Sect. F, 66, 655-657.
[Stekhanova 2013] Stekhanova, T.N.; Bezsudnova, E.Y.; Mardanov, A.V.; Gumerov, V.M.; Artemova, N.; Kleymenov, S.Y.; Popov, V.O. Sodium chloride-induced modulation of the activity and thermal stability of short-chain oxidoreductase from the archaeon Thermococcus sibiricus (2013), Appl. Biochem. Biotechnol., 171, 1877-1889.
[Stekhanova 2010] Stekhanova, T.N.; Mardanov, A.V.; Bezsudnova, E.Y.; Gumerov, V.M.; Ravin, N.V.; Skryabin, K.G.; Popov, V.O. Characterization of a thermostable short-chain alcohol dehydrogenase from the hyperthermophilic archaeon Thermococcus sibiricus (2010), Appl. Environ. Microbiol., 76, 4096-4098.
[Timpson 2012b] Timpson, L.M.; Liliensiek, A.K.; Alsafadi, D.; Cassidy, J.; Sharkeym M.A.; Liddell, S.; Allers, T.; Paradisi, F. A comparison of two novel alcohol dehydrogenase enzymes (ADH1 and ADH2) from the extreme halophile Haloferax volcanii (2012), Appl. Microbiol. Biotechnol., 97, 195-203.
[Liliensiek 2013] Liliensiek, A.K.; Cassidy, J.; Gucciardo, G.; Whitely, C.; Paradisi, F. Heterologous overexpression, purification and characterisation of an alcohol dehydrogenase (ADH2) from Halobacterium sp. NRC-1 (2013), Mol. Biotechnol., 55, 143-149.
[Wu 2013] Wu, X.; Zhang, C.; Orita, I.; Imanaka, T.; Fukui, T.; Xing, X.H. Thermostable alcohol dehydrogenase from Thermococcus kodakarensis KOD1 for enantioselective bioconversion of aromatic secondary alcohols (2013), Appl. Environ. Microbiol., 79, 2209-2217.
[Elleuche 2014] Elleuche, S.; Fodor, K.; von der Heyde, A.; Klippel, B.; Wilmanns, M.; Antranikian, G. Group III alcohol dehydrogenase from Pectobacterium atrosepticum: insights into enzymatic activity and organization of the metal ion-containing region (2014), Appl. Microbiol. Biotechnol., 98, 4041-4051.
[Zheng 2015] Zheng, T.; Olson, D.G.; Tian, L.; Bomble, Y.J.; Himmel, M.E.; Lo, J.; Hon, S.; Shaw, A.J.; van Dijken, J.P.; Lynd, L.R. Cofactor specificity of the bifunctional alcohol and aldehyde dehydrogenase (AdhE) in wild-type and mutant Clostridium thermocellum and Thermoanaerobacterium saccharolyticum (2015), J. Bacteriol., 197, 2610-2619.
[Brown 2011] Brown, S.D.; Guss, A.M.; Karpinets, T.V.; Parks, J.M.; Smolin, N.; Yang, S.; Land, M.L.; Klingeman, D.M.; Bhandiwad, A.; Rodriguez, M. Jr.; Raman, B.; Shao, X.; Mielenz, J.R.; Smith, J.C.; Keller, M.; Lynd, L.R. Mutant alcohol dehydrogenase leads to improved ethanol tolerance in Clostridium thermocellum (2011), Proc. Natl. Acad. Sci. USA, 108, 13752-71375.
[Holec 2016] Holec, C.; Neufeld, K.; Pietruszka, J. P450 BM3 monooxygenase as an efficient NAD(P)H-oxidase for regeneration of nicotinamide cofactors in ADH-catalysed preparative scale biotransformations (2016), Adv. Synth. Catal., 358, 1810-1819.
[Kulig 2013] Kulig, J.; Frese, A.; Kroutil, W.; Pohl, M.; Rother, D. Biochemical characterization of an alcohol dehydrogenase from Ralstonia sp. (2013), Biotechnol. Bioeng., 110, 1838-1848.
[Lundova 2015] Lundova, T.; Zemanova, L.; Malcekova, B.; Skarka, A.; Stambergova, H.; Havrankova, J.; Safr, M.; Wsol, V. Molecular and biochemical characterisation of human short-chain dehydrogenase/reductase member 3 (DHRS3) (2015), Chem. Biol. Interact., 234, 178-187.
[Ma 2013] Ma, C.W.; Zhang, L.; Dai, J.Y;, Xiu, Z.L. Characterization and cofactor binding mechanism of a novel NAD(P)H-dependent aldehyde reductase from Klebsiella pneumoniae DSM2026 (2013), J. Microbiol. Biotechnol., 23, 1699-1707.
[Brummund 2015] Brummund, J.; Sonke, T.; Mueller, M. Process Development for biocatalytic oxidations applying alcohol dehydrogenases (2015), Org. Process Res. Dev., 19, 1590-1595.
[Bartsch 2020] Bartsch, S.; Brummund, J.; Koepke, S.; Straatman, H.; Vogel, A.; Schuermann, M. Optimization of alcohol dehydrogenase for industrial scale oxidation of lactols (2020), Biotechnol. J., 15, e2000171 .
[An 2019] An, J.; Nie, Y.; Xu, Y. Structural insights into alcohol dehydrogenases catalyzing asymmetric reductions (2019), Crit. Rev. Biotechnol., 39, 366-379 .
[Sugimoto 2017] Sugimoto, C.; Takeda, K.; Kariya, Y.; Matsumura, H.; Yohda, M.; Ohno, H.; Nakamura, N. A method of expression for an oxygen-tolerant group III alcohol dehydrogenase from Pyrococcus horikoshii OT3 (2017), J. Biol. Inorg. Chem., 22, 527-534 .